MNXR131804: carboxylesterase

Reaction: 4-Methylumbelliferyl octanoate (MNXM166425) + H2O (WATER) = 4-methylumbelliferone (MNXM3866) + octanoate (MNXM750)
Not balanced or not checked.
Compounds:
- 4-Methylumbelliferyl octanoate (MNXM166425; sabiorkM:28467)
- H2O (WATER; mnx:WATER), H2O, charge 0, SMILES [H]O[H]
- 4-methylumbelliferone (MNXM3866; chebi:17224), C10H8O3, charge 0, SMILES CC1=CC(=O)OC2=C1C=CC(O)=C2
- octanoate (MNXM750; chebi:25646), C8H15O2, charge -1, SMILES CCCCCCCC(=O)[O-]
EC numbers: 3.1.1.1 (carboxylesterase)

The same reaction in each source database:
- SABIO-RK 13164: H2O + 4-Methylumbelliferyl octanoate = Octanoate + 4-Methylumbelliferone
